SLC24A5 (Homo sapiens): relations recorded in HumanCyc
Pathway Commons derived these pairs by rule from the database's reactions. Any PMIDs belong to those reactions, and may not test the pair.

SLC24A5 catalyses a step that follows the step catalysed by HCN1; HCN2; HCN3; HCN4; MFSD4B [PMID 1415574, 11133510, 12590146, 12885248, 14614622, 15607332 and 4 more]; NALCN [PMID 1309946, 1325650, 7720699, 8626462, 8987816, 9037075 and 41 more]; SCLT1; SCN10A [PMID 1309946, 1325650, 7720699, 8626462, 8987816, 9037075 and 41 more]; SCN11A [PMID 1309946, 1325650, 7720699, 8626462, 8987816, 9037075 and 41 more]; SCN1A [PMID 1309946, 1325650, 7720699, 8626462, 8987816, 9037075 and 41 more]; SCN1B [PMID 1309946, 1325650, 7720699, 8626462, 8987816, 9037075 and 41 more]; SCN2A [PMID 1309946, 1325650, 7720699, 8626462, 8987816, 9037075 and 41 more]; SCN2B [PMID 1309946, 1325650, 7720699, 8626462, 8987816, 9037075 and 41 more]; SCN3A [PMID 1309946, 1325650, 7720699, 8626462, 8987816, 9037075 and 41 more]; SCN3B [PMID 1309946, 1325650, 7720699, 8626462, 8987816, 9037075 and 41 more]; SCN4A [PMID 1309946, 1325650, 7720699, 8626462, 8987816, 9037075 and 41 more]; SCN4B [PMID 1309946, 1325650, 7720699, 8626462, 8987816, 9037075 and 41 more]; SCN5A [PMID 1309946, 1325650, 7720699, 8626462, 8987816, 9037075 and 41 more]; SCN7A [PMID 1309946, 1325650, 7720699, 8626462, 8987816, 9037075 and 41 more]; SCN9A [PMID 1309946, 1325650, 7720699, 8626462, 8987816, 9037075 and 41 more]; SCNN1A [PMID 1309946, 1325650, 7720699, 8626462, 8987816, 9037075 and 41 more]; SCNN1B [PMID 1309946, 1325650, 7720699, 8626462, 8987816, 9037075 and 41 more]; SCNN1D [PMID 1309946, 1325650, 7720699, 8626462, 8987816, 9037075 and 41 more]; SCNN1G [PMID 1309946, 1325650, 7720699, 8626462, 8987816, 9037075 and 41 more]; SLC10A1 [PMID 8132774, 12486725, 12663868, 14699511, 18166528, 23010199 and 1 more].
SLC24A5 catalyses a step that follows the step catalysed by SLC17A1 [PMID 2078500, 8288239, 8302848, 8327470, 10198426, 10329428 and 9 more]; SLC17A2; SLC17A3; SLC1A1 [PMID 7521911, 7791878, 7859077, 7914198, 9108121, 11242046 and 5 more]; SLC1A2 [PMID 7521911, 7791878, 7859077, 9108121, 11242046, 16116111 and 4 more]; SLC1A3 [PMID 7521911, 7791878, 7859077, 9108121, 11242046, 16116111 and 4 more]; SLC1A4 [PMID 11824937]; SLC1A5 [PMID 8702519]; SLC1A6 [PMID 7521911, 7791878, 7859077, 9108121, 11242046, 16116111 and 4 more]; SLC20A1 [PMID 2078500, 8041748, 8288239, 8302848, 8327470, 10198426 and 11 more]; SLC20A2 [PMID 2078500, 8288239, 8302848, 8327470, 10198426, 10329428 and 11 more]; SLC23A1 [PMID 10471399, 10556483, 10556521, 11396616, 18166528, 23010199 and 1 more]; SLC23A2 [PMID 10471399, 10556483, 10556521, 11396616, 18166528, 23010199 and 1 more]; SLC24A1 [PMID 9478004, 9856482, 10662833, 11294880, 12379639, 16357253 and 4 more]; SLC28A2 [PMID 9435697, 9647364, 10455109, 16265592, 16530731, 17412768 and 7 more]; SLC34A1 [PMID 2078500, 8288239, 8302848, 8327470, 10198426, 10329428 and 9 more]; SLC34A2 [PMID 2078500, 8288239, 8302848, 8327470, 10198426, 10329428 and 12 more]; SLC34A3 [PMID 2078500, 8288239, 8302848, 8327470, 10198426, 10329428 and 9 more]; SLC38A1 [PMID 10891391, 18166528, 23010199, 23364476]; SLC38A2 [PMID 10930503, 11756489, 16616430, 18166528, 23010199, 23364476]; SLC38A5 [PMID 11243884, 18166528, 23010199, 23364476]; SLC44A1; SLC4A10 [PMID 10362779, 18166528, 18319254, 23010199, 23364476]; SLC4A11; SLC4A5 [PMID 11788353].
SLC24A5 catalyses a step that follows the step catalysed by SLC4A8 [PMID 10362779, 11133997, 18166528, 18319254, 23010199, 23364476]; SLC5A1 [PMID 1415574, 8563765, 11133510, 12590146, 12885248, 14614622 and 7 more]; SLC5A10 [PMID 18166528, 22212718, 23010199, 23364476]; SLC5A11 [PMID 8626564, 12039040, 18166528, 19032932, 23010199, 23364476]; SLC5A2 [PMID 1415574, 11133510, 12590146, 12885248, 14614622, 15607332 and 4 more]; SLC5A3 [PMID 7537337, 7789985, 18166528, 23010199, 23364476]; SLC5A4 [PMID 1415574, 11133510, 12590146, 12885248, 14614622, 15607332 and 4 more]; SLC5A5 [PMID 8806637, 9171822, 18166528, 23010199, 23364476]; SLC5A7 [PMID 11027560, 11068039, 18166528, 23010199, 23364476]; SLC5A9 [PMID 1415574, 11133510, 12590146, 12885248, 14614622, 15607332 and 4 more]; SLC6A1 [PMID 2387399, 7874447, 10973981, 17502375, 18166528, 23010199 and 1 more]; SLC6A11 [PMID 2387399, 7874447, 7945388, 10973981, 12889669, 17502375 and 3 more]; SLC6A12 [PMID 7589472, 7945388, 10358010, 12889669, 18166528, 23010199 and 1 more]; SLC6A13 [PMID 2387399, 7874447, 10973981, 17502375, 18166528, 23010199 and 1 more]; SLC6A18 [PMID 19478081]; SLC6A2 [PMID 2008212, 10684912, 18166528, 23010199, 23364476]; SLC6A3 [PMID 10889531, 18166528, 23010199, 23364476]; SLC6A4 [PMID 7681602, 17506858, 17726476, 18166528, 23010199, 23364476]; SLC6A5 [PMID 8183239, 9845349, 16751771, 18166528, 23010199, 23364476]; SLC6A6 [PMID 8010975, 18166528, 23010199, 23364476]; SLC6A7 [PMID 7651355, 7945388, 12889669, 18166528, 23010199, 23364476]; SLC6A8 [PMID 7945388, 7953292, 12889669, 18166528, 23010199, 23364476]; SLC6A9 [PMID 8183239, 9845349, 16751771, 18166528, 23010199, 23364476]; SLC9A1 [PMID 2536298, 7631746, 9933641, 10444453, 16850186, 18166528 and 2 more]; SLC9A2 [PMID 2536298, 7631746, 9933641, 10444453, 16850186, 18166528 and 2 more].
SLC24A5 catalyses a step that follows the step catalysed by SLC9A3 [PMID 2536298, 7631746, 9933641, 10444453, 16850186, 18166528 and 2 more]; SLC9A4 [PMID 2536298, 7631746, 9933641, 10444453, 16850186, 18166528 and 2 more]; SLC9A5 [PMID 2536298, 7631746, 9933641, 10444453, 16850186, 18166528 and 2 more]; SLC9A6; SLC9A7; SLC9A8; SLC9A9; SLC9C1; SLC9C2 [PMID 2536298, 7631746, 9933641, 10444453, 16850186, 18166528 and 2 more].
SLC24A5 catalyses a step that precedes the step catalysed by HCN1 [PMID 9023774, 9230439, 9452476, 9831708, 10025409, 10219239 and 52 more]; HCN2 [PMID 9023774, 9230439, 9452476, 9831708, 10025409, 10219239 and 52 more]; HCN3 [PMID 9023774, 9230439, 9452476, 9831708, 10025409, 10219239 and 52 more]; HCN4 [PMID 9023774, 9230439, 9452476, 9831708, 10025409, 10219239 and 52 more]; MFSD4B; NALCN; SCLT1; SCN10A; SCN11A; SCN1A; SCN1B; SCN2A; SCN2B; SCN3A; SCN3B; SCN4A; SCN4B; SCN5A; SCN7A; SCN9A; SCNN1A; SCNN1B; SCNN1D; SCNN1G; SLC10A1.
SLC24A5 catalyses a step that precedes the step catalysed by SLC17A1; SLC17A2; SLC17A3; SLC1A1 [PMID 7521911, 7791878, 7859077, 7914198, 9108121, 11242046 and 6 more]; SLC1A2 [PMID 7521911, 7791878, 7859077, 9108121, 11242046, 16116111 and 2 more]; SLC1A3 [PMID 7521911, 7791878, 7859077, 9108121, 11242046, 16116111 and 3 more]; SLC1A4 [PMID 11824937]; SLC1A5 [PMID 8702519]; SLC1A6 [PMID 7521911, 7791878, 7859077, 9108121, 11242046, 16116111 and 2 more]; SLC20A1 [PMID 8041748, 29216956]; SLC20A2 [PMID 12205090, 29216956]; SLC23A1; SLC23A2; SLC24A1 [PMID 9478004, 9856482, 10662833, 11294880, 12379639, 16357253 and 2 more]; SLC28A2 [PMID 9435697]; SLC34A1; SLC34A2 [PMID 10610722, 12893629, 20510259]; SLC34A3; SLC38A1 [PMID 10891391]; SLC38A2 [PMID 10930503]; SLC38A5; SLC44A1; SLC4A10; SLC4A11; SLC4A5 [PMID 11788353].
SLC24A5 catalyses a step that precedes the step catalysed by SLC4A8 [PMID 11133997]; SLC5A1; SLC5A10; SLC5A11; SLC5A2; SLC5A3; SLC5A4; SLC5A5; SLC5A7; SLC5A9; SLC6A1; SLC6A11; SLC6A12; SLC6A13; SLC6A18 [PMID 19478081]; SLC6A2; SLC6A3; SLC6A4; SLC6A5; SLC6A6; SLC6A7; SLC6A8 [PMID 7953292]; SLC6A9; SLC9A1; SLC9A2.
SLC24A5 catalyses a step that precedes the step catalysed by SLC9A3; SLC9A4; SLC9A5; SLC9A6; SLC9A7; SLC9A8; SLC9A9; SLC9C1; SLC9C2.
SLC24A5 controls transport of the chemical calcium(2+) [PMID 18166528]; sodium(1+) [PMID 18166528].